C1x-C1y:*-C1d:C1x+C1x-C1x+C2x; C1x-C2x:*-*:C1x+C1z-C1x+C2y; C1x-C2x:*-*:C1x+C1z-C1y+C2x; C1z-C2x:C1z+O1a-*+*:C1x+C1y-C2x+C1y; C1z-C2y:C1z-*:C1a+C1x+C1x-C1a+C1x+C2x
KEGG reaction class RC02552 (atom-type changes at the reaction centre, the different atoms and the matched atoms)

Substrate-product pairs:
- (1E,4S,5E,7R)-Germacra-1(10),5-dien-11-ol / Geosmin

Reactions:
- (1E,4S,5E,7R)-Germacra-1(10),5-dien-11-ol + H2O <=> Geosmin + Acetone (R09487)

Pathways:
- Sesquiterpenoid and triterpenoid biosynthesis (rn00909)
- Biosynthesis of secondary metabolites (rn01110)

Orthologs:
- germacradienol/geosmin synthase [EC:4.2.3.22 4.2.3.75 4.1.99.16] (K10187)
